Relations of Homo sapiens CFAP95-DT in Comparative Toxicogenomics Database, through Pathway Commons

CFAP95-DT is affected by S-(1,2-dichlorovinyl)-L-cysteine [PMID 35811015]; lipopolysaccharide [PMID 35811015]; permethrin [PMID 37047231].